Treprostinil phosphate (USAN)
KEGG drug D12629
Also called: Treprostinil biphosphate

## Properties
  Formula: C23H36O11P2
  Exact mass: 550.1733
  Mol weight: 550.47

## Efficacy
  Antihypertensive, Prostaglandin I2 receptor agonist

## Targets
  PTGIR

## Pathways of the targets
  Neuroactive ligand-receptor interaction (hsa04080)
  Vascular smooth muscle contraction (hsa04270)
  Platelet activation (hsa04611)

## Metabolism
  Enzyme: CYP2C8

## Class
  Blood modifier agent
  DG01950  Antithrombotic agent
  DG01712  Antiplatelet agent
  Hormonal agent
  DG01961  Prostaglandin derivative
  DG01810  Prostacycline derivative
  Metabolizing enzyme substrate
  DG02918  CYP2C8 substrate

## Classification
  Anatomical Therapeutic Chemical (ATC) classification > B BLOOD AND BLOOD FORMING ORGANS > B01 ANTITHROMBOTIC AGENTS > B01A ANTITHROMBOTIC AGENTS > B01AC Platelet aggregation inhibitors excl. heparin > B01AC21 Treprostinil
  Drug groups > Blood modifier agent > DG01950  Antithrombotic agent > DG01712  Antiplatelet agent > DG00161  Treprostinil
  Drug groups > Hormonal agent > DG01961  Prostaglandin derivative > DG01810  Prostacycline derivative > DG00161  Treprostinil
  Drug groups > Metabolizing enzyme substrate > DG02918  CYP2C8 substrate > DG00161  Treprostinil
  Target-based classification of drugs > G Protein-coupled receptors > Rhodopsin family > Prostacyclin > PTGIR
  Drug metabolizing enzymes and transporters [br08309.html] > Drug metabolizing enzymes

## Comment
  Treatment of pulmonary arterial hypertension
  ATC code: B01AC21
  Chemical structure group: DG00161
  Product (DG00161): D06213<JP/US> D08628<US> D10430<US>

## Cross-references
  CAS: 830354-49-9
  PubChem: 497621042
